One subsystem of OptFlux repository model iTZ479, a genome-scale metabolic model of Thermotoga maritima MSB8: 7 reactions and 4 genes.

- Myristoyl-ACP (n-C14:0ACP) + Palmitoyl-ACP (n-C16:0ACP) -> acyl carrier protein + 13,14-Dimethyloctacosanedioic acid ACP (C30:0 ACP) in the cytoplasm. synthesis of 13,14-Dimethyloctacosanedioic acid (C30:0), no gene assigned.
- 2 Palmitoyl-ACP (n-C16:0ACP) -> acyl carrier protein + 15,16-Dimethyltriacontanedioic acid ACP (C32:0 ACP) in the cytoplasm. synthesis of 15,16-Dimethyltriacontanedioic acid (C32:0), no gene assigned.
- Glycerol 3-phosphate + Palmitoyl-ACP (n-C16:0ACP) -> 1-hexadecanoyl-sn-glycerol 3-phosphate + acyl carrier protein in the cytoplasm. glycerol-3-phosphate acyltransferase (C16:0) (EC 2.3.1.15), no gene assigned.
- 1-hexadecanoyl-sn-glycerol 3-phosphate + Palmitoyl-ACP (n-C16:0ACP) -> acyl carrier protein + 1,2-dihexadecanoyl-sn-glycerol 3-phosphate in the cytoplasm. 1-hexadecanoyl-sn-glycerol 3-phosphate O-acyltransferase (n-C16:0) (EC 2.3.1.51), encoded by TM_1693.
- CTP + H+ + 1,2-dihexadecanoyl-sn-glycerol 3-phosphate -> CDP-1,2-dihexadecanoylglycerol + Diphosphate in the cytoplasm. CDP-diacylglycerol synthetase (n-C16:0) (EC 2.7.7.41), encoded by TM_1397.
- CDP-1,2-dihexadecanoylglycerol + Glycerol 3-phosphate -> CMP + H+ + Phosphatidylglycerophosphate (dihexadecanoyl, n-C16:0) in the cytoplasm. Phosphatidylglycerol synthase (n-C16:0) (EC 2.7.8.5), encoded by TM_1861.
- Farnesyl diphosphate + 8 Isopentenyl diphosphate -> 8 Diphosphate + Undecaprenyl diphosphate in the cytoplasm. Undecaprenyl diphosphate synthase (EC 2.5.1, 2.5.1.31, 2.5.1.), encoded by TM_1398.

Genes: TM_1693, TM_1397, TM_1861, TM_1398

Subsystem: Lipid Biosynthesis